Caption: Molecular basis of thyroid hormone (T3) influence on cardiovascular homeostasis. T3 binds to the thyroid hormone receptor and triggers both genomic and non-genomic actions. Left pathway (genomic): T3–receptor complex activates gene transcription, upregulating αMHC, SERCA2, and Na⁺/K⁺ ATPase, which leads to cardiac hypertrophy and enhanced cardiovascular function. Right pathway (non-genomic): T3 modulates endothelial nitric oxide (NO) production via PI3K/Akt and MAPK signaling, reducing systemic inflammation and oxidative stress, which in turn affects mitochondrial function. Arrows indicate the direction of molecular signaling and physiological consequences of T3 action. Original graphic created by the authors using elements and icons licensed under Canva subscription. No third-party copyrighted content was used
Paper: Nutrition and Micronutrient Interactions in Autoimmune Thyroid Disorders: Implications for Cardiovascular Health. Michał Mazur, et al. Pathophysiology. 2025 Sep;32(3). PMC12372124, F1
Pathway figure: Molecular basis of thyroid hormone (T3) influence on cardiovascular homeostasis
